# ZRANB2
Organism: Homo sapiens
Modification: phosphorylation
Protein name: Zinc finger Ran-binding domain-containing protein 2

Substrates and sites (the sources may list a subunit or partner of the modifying enzyme):
1. ZRANB2: Ser188 [HPRD, KEA, PhosphoSite, phosphoELM; PMID 15302935, 17287340, 18452278, 18669648, 18767875, 19413330, 19651622, 19664994, 20068231, 20166139]